hydroxyhexamide
Oryctolagus cuniculus, Comparative Toxicogenomics Database, MeSH C020362

Interactions in context:
- DHRS11 protein results in increased oxidation of hydroxyhexamide (PMID 30926317)
